hsa-miR-5699-5p
Homo sapiens, miRTarBase

Content: experimentally tested microRNA to target interactions; genes are those of the organism named

Weak evidence from HITS-CLIP, PMID 19536157 (11):
- KLHDC4 (kelch domain containing 4)
- PEX16 (peroxisomal biogenesis factor 16)
- SLC22A12 (solute carrier family 22 member 12)
- RASL10A (RAS like family 10 member A)
- FADS1 (fatty acid desaturase 1)
- SAPCD2 (suppressor APC domain containing 2)
- ZDHHC8 (zDHHC palmitoyltransferase 8)
- COL14A1 (collagen type XIV alpha 1 chain)
- WDR33 (WD repeat domain 33)
- PGK1 (phosphoglycerate kinase 1)
- GLG1 (golgi glycoprotein 1)

Weak evidence from HITS-CLIP, PMID 23313552 (5):
- RIMKLB (ribosomal modification protein rimK like family member B)
- HPSE (heparanase)
- CCND1 (cyclin D1)
- SETD1A (SET domain containing 1A, histone lysine methyltransferase)
- MDGA1 (MAM domain containing glycosylphosphatidylinositol anchor 1)

Weak evidence from HITS-CLIP, PMID 23706177 (1):
NUP205

Weak evidence from HITS-CLIP, PMID 23824327 (9):
CNTROB, GRIN2B, HMGA1, ISG20L2, KCNK10, LZTR1, PIAS4, TMEM239, WDR5

Weak evidence from HITS-CLIP, PMID 28735896 (3):
- ARHGAP31 (Rho GTPase activating protein 31)
- CEACAM19 (CEA cell adhesion molecule 19)
- ITPA (inosine triphosphatase)

Weak evidence from PAR-CLIP, PMID 20371350 (4):
PPP3CB, TSC22D4, GHITM, IFRD2

Weak evidence from PAR-CLIP, PMID 21572407 (6):
DYNLL2, GTF2A1, PLEKHA6, TVP23B, TVP23C, YTHDC1

Weak evidence from PAR-CLIP, PMID 22012620 (11):
DDTL, GALNT11, NHLRC4, PABPN1L, PER1, PLEKHG5, PRMT7, PRSS42P, SLC8A3, TSLP, VPS4A

Weak evidence from PAR-CLIP, PMID 22291592 (1):
G6PC1

Weak evidence from PAR-CLIP, PMID 23446348 (3):
POLR3G, ADH1B, KMT2D

Weak evidence from PAR-CLIP, PMID 23592263 (6):
RBM14, SHOC2, PPM1F, EFNA1, CES3, ELAVL3

Weak evidence from PAR-CLIP, PMID 23708386 (1):
- METTL24 (methyltransferase like 24)

Weak evidence from PAR-CLIP, PMID 24398324 (1):
MKNK2

Weak evidence from PAR-CLIP, PMID 26701625 (4):
- COL1A1 (collagen type I alpha 1 chain)
- EIF4G1 (eukaryotic translation initiation factor 4 gamma 1)
- GAS6 (growth arrest specific 6)
- H3-3B (H3.3 histone B)

Weak evidence from PAR-CLIP, PMID 27292025 (4):
CENPI KCNIP3 MFAP5 NPC1L1
